DEAD (DEAD box)
Signalling relations curated in SPIKE. Organism: Homo sapiens.
RNA helicase

Family with members: DDX3X, DDX5, DDX19B, DDX21, DHX9, HRH2